MNXR164049: reaction in the MetaNetX namespace

Reaction: 2 Isonicotinoylradical (MNXM1100922) + 2 diazenium (MNXM739757) + 2 H2O (WATER) = 2 H(+) (MNXM1) + 2 isoniazid (MNXM4018) + H2O2 (MNXM732620)
Mass and charge balanced.
Compounds:
- Isonicotinoylradical (MNXM1100922; chebi:181409), C6H4NO, charge 0, SMILES O=[C]C1=CC=NC=C1
- diazenium (MNXM739757; chebi:30094), H3N2, charge 1, SMILES [H]N=[N+]([H])[H]
- H2O (WATER; mnx:WATER), H2O, charge 0, SMILES [H]O[H]
- H(+) (MNXM1; mnx:PROTON), H, charge 1, SMILES [H+]
- isoniazid (MNXM4018; chebi:6030), C6H7N3O, charge 0, SMILES NNC(=O)C1=CC=NC=C1
- H2O2 (MNXM732620; chebi:16240), H2O2, charge 0, SMILES [H]OO[H]

The same reaction in each source database:
- MetaCyc RXN-18721: 2 isoniazid + hydrogen peroxide => 2 isonicotinate acyl radical + 2 H2O + 2 diazene
- ModelSEED rxn44505: H2O2 + 2 Isoniazid = 2 H2O + 2 Diimine + 2 isonicotinate acyl radical
